Bromocriptine mesylate (USP)
KEGG drug D00780
Also called: Bromocriptine mesilate (JP18); Parlodel (TN)

Properties
Formula: C32H40BrN5O5. CH4SO3
Exact mass: 749.2094
Mol weight: 750.70

Efficacy
Antiparkinsonian, Dopamine D2 receptor agonist, Prolactin inhibitor

Diseases
Hyperprolactinemia
Acromegaly
Parkinson disease

Targets
DRD2
PRL

Pathways of the targets
Neuroactive ligand-receptor interaction (hsa04080)
Dopaminergic synapse (hsa04728)
Prolactin signaling pathway (hsa04917)
Parkinson disease (hsa05012)

Networks
Hormone/cytokine signaling (nt06325)

Metabolism
Enzyme: CYP3A4

Interactions
CYP inhibition: CYP3A4

Class
Neuropsychiatric agent
DG01472  Dopamine agonist
DG01468  Dopamine D2-receptor agonist
DG01964  Ergot alkaloid
DG01967  Antiparkinson agent
Metabolizing enzyme substrate
DG01633  CYP3A/CYP3A4 substrate
DG02913  CYP3A4 substrate
Metabolizing enzyme inhibitor
DG02852  CYP3A/CYP3A4 inhibitor
DG01522  CYP3A4 inhibitor

Classification
Anatomical Therapeutic Chemical (ATC) classification > G GENITO URINARY SYSTEM AND SEX HORMONES > G02 OTHER GYNECOLOGICALS > G02C OTHER GYNECOLOGICALS > G02CB Prolactine inhibitors > G02CB01 Bromocriptine
Anatomical Therapeutic Chemical (ATC) classification > N NERVOUS SYSTEM > N04 ANTI-PARKINSON DRUGS > N04B DOPAMINERGIC AGENTS > N04BC Dopamine agonists > N04BC01 Bromocriptine
USP drug classification > Antiparkinson Agents > Dopamine Agonists > Bromocriptine
USP drug classification > Blood Glucose Regulators > Antidiabetic Agents > Glucose Control Agents, Other > Bromocriptine
USP drug classification > Hormonal Agents, Suppressant (Pituitary) > Bromocriptine
Therapeutic category of drugs in Japan > 1  Agents affecting nervous system and sensory organs > 11  Agents affecting central nervous system > 116  Antiparkinsonian agents > 1169  Others
Drug groups > Neuropsychiatric agent > DG01472  Dopamine agonist > DG01468  Dopamine D2-receptor agonist > DG00452  Bromocriptine
Drug groups > Neuropsychiatric agent > DG01964  Ergot alkaloid > DG00452  Bromocriptine
Drug groups > Neuropsychiatric agent > DG01967  Antiparkinson agent > DG00452  Bromocriptine
Drug groups > Metabolizing enzyme substrate > DG01633  CYP3A/CYP3A4 substrate > DG02913  CYP3A4 substrate > DG00452  Bromocriptine
Drug groups > Metabolizing enzyme inhibitor > DG02852  CYP3A/CYP3A4 inhibitor > DG01522  CYP3A4 inhibitor > DG00452  Bromocriptine
Drug classes > Neuropsychiatric agent > DG01967  Antiparkinson agent
Target-based classification of drugs > G Protein-coupled receptors > Rhodopsin family > Dopamine > DRD2
Target-based classification of drugs > Cytokines and receptors > Cytokines > CSF and other factors > PRL
Drugs listed in the Japanese Pharmacopoeia > Chemicals
Drug metabolizing enzymes and transporters [br08309.html] > Drug metabolizing enzymes

Comment
Ergot alkaloid derivative
Therapeutic category: 1169
ATC code: G02CB01 N04BC01
Chemical structure group: DG00452
Product (DG00452): D00780<JP/US>

Cross-references
CAS: 22260-51-1
PubChem: 7847845
ChEBI: 3182
LigandBox: D00780
NIKKAJI: J289.977I
